BCL3: innate immunity interactions
Curated in InnateDB. Organism: Homo sapiens.

- BCL10 physically associates with BCL3 (physical association). anti bait coimmunoprecipitation, natural killer cell, lymphoma cell line, PMID 20235165
- BCL3 physically associates with BIRC2 promoter (physical association; BIRC2 DNA). chromatin immunoprecipitation assay, lymphocyte, T-lymphocyte cell line, PMID 25089799
- BCL3 physically associates with BIRC3 promoter (physical association; BIRC3 DNA). chromatin immunoprecipitation assay, lymphocyte, T-lymphocyte cell line, PMID 25089799
- BCL3 physically associates with CTBP2 (physical association). coimmunoprecipitation, epithelial cell, embryonic kidney cell line, PMID 21988832
- BCL3 physically associates with IL17A promoter (physical association; IL17A DNA). chromatin immunoprecipitation assay, lymphocyte, T-lymphocyte cell line, PMID 25089799
- BCL3 physically associates with IL8 promoter (physical association; IL8 DNA). chromatin immunoprecipitation assay, lymphocyte, T-lymphocyte cell line, PMID 25089799
- NFKB1 physically associates with BCL3 promoter (physical association; NFKB1 DNA). chromatin immunoprecipitation assay, lymphocyte, T-lymphocyte cell line, PMID 25089799
- NFKB2 physically associates with BCL3 promoter (physical association; NFKB2 DNA). chromatin immunoprecipitation assay, lymphocyte, T-lymphocyte cell line, PMID 25089799
- RELA physically associates with BCL3 promoter (physical association). chromatin immunoprecipitation assay, lymphocyte, T-lymphocyte cell line, PMID 25089799